A mathematical model


Species
- THC: symbol species_0; initial 0; PubChem 16078. delta9-tetrahydrocannabinol
- MALDO: symbol species_1; initial 0. microsomal aldehyde oxygenase
- 11-oxo-THC: symbol species_2; initial 0; PubChem 124158
- CYP2C9: symbol species_3; initial 0; Ensembl ENSG00000138109
- THC-COOH-glucuronide: symbol species_4; initial 0. Acyl glucuronidatised form Name: 11-nor-Δ9-tetrahydrocannabinol-9-carboxylic acid glucuronide
- P450 3A: symbol species_5; initial 0; UniProt P08684 CYP3A4
- 11-nor-9-carboxy-THC: symbol species_6; initial 0; PubChem 107885
- 8,11-dihydroxy-delta-9-THC: symbol species_7; initial 0
- ADH: symbol species_8; initial 0; EC 1.1.1.1. alcohol dehydrogenase
- 11-hydroxy-THC: symbol species_9; initial 0; PubChem 37482
- MALCO: symbol species_10; initial 0. microsomal alcohol oxygenase; speciific protein unknown yet.
- Conjugation: symbol species_11; initial 0
- 8-Hydroxy-delta-9-THC: symbol species_12; initial 0; HMDB HMDB0060910
- P450 2C9: symbol species_13; initial 0; UniProt P11712 CYP2C9

Reactions
1. id8095906a (biochemical reaction): 11-hydroxy-THC => 11-oxo-THC
   catalysts: MALCO, ADH
   PMID 16778732
2. id236012c2 (biochemical reaction): 8-Hydroxy-delta-9-THC => 8,11-dihydroxy-delta-9-THC
3. idaf0dc943 (biochemical reaction): 8,11-dihydroxy-delta-9-THC => Conjugation
4. id90c5ccea (biochemical reaction): 11-nor-9-carboxy-THC => Conjugation
5. idc9c2ad51 (biochemical reaction): THC => 8-Hydroxy-delta-9-THC
   catalyst: P450 3A
   PMID 16596792
6. id5b0c861e (biochemical reaction): THC => 11-hydroxy-THC
   catalyst: CYP2C9
   PMID 16596792, PMID 16778732
7. id6d1c38bc (biochemical reaction): 11-oxo-THC => Conjugation
8. idfafd6241 (biochemical reaction): 11-oxo-THC => 11-nor-9-carboxy-THC
   catalysts: MALDO, P450 2C9
   PMID 15618706, PMID 16778732
   oxidation reaction
9. id7ee22824 (biochemical reaction): 11-nor-9-carboxy-THC => THC-COOH-glucuronide
   PMID 20830700, PMID 16778732
   Acyl glucuronidation
10. id4639873f (biochemical reaction): 11-oxo-THC => 8,11-dihydroxy-delta-9-THC

This is WP4174 (SBML model, repository egonw/xenobiotic-metabolism).

Publication: PMID 16778732

 Pathway visualizing part of THC metabolism. Delta9-tetrahydrocannabinol (THC, also named delta1-tetrahydrocannabinol), is the primary hallucinogenic constituent of Cannabis sativa (plant) a.k.a. marijuana. Different parts of the plant contain varying concentrations of THC, with leaves containing <1% to 10% THC by weight, and hashish, a resin prepared from the flowering tops, containing approximately 15% THC.
This drug undergoes various transformation in the Phase I (mainly hepatic metabolism primarily by hydroxylation), after which several metabolites can be transformed via Phase II reactions (such as acyl glucuronidatization). THC possesses activity at benzodiazepine, opioid, and cannabinoid receptors and also exerts effects on prostaglandin synthesis, DNA, RNA, and protein metabolism. Furthermore, THC work on the two types of cannabinoid receptor that exist in the human body — CB1 and CB2 — and these receptors are the primary targets of endogenous cannabinoids (endocannabinoids). THC binds to both cannabinoid receptors. The CB1 receptor is mostly found in the brain, while the CB2 receptor is found in immune tissues such as the spleen, thymus, and tonsils (but not in the brain). Specific antagonists exist for each of the CB1 and CB2 receptors. Cannabinoid-coupled G protein–coupled receptors are involved in the control of many processes, including metabolic regulation, craving, pain, anxiety, bone growth, and immune function.
[Label:a271f] Label cannot be part of reaction. Tranforming to Unknown [Label:e54c0] Label cannot be part of reaction. Tranforming to Unknown [Label:e4c4e] Label cannot be part of reaction. Tranforming to Unknown [BiopaxReference:dd7] Publication type is not supported. [BiopaxReference:dd7] Publication type is not supported. [BiopaxReference:dd7] Publication type is not supported. [BiopaxReference:dd7] Publication type is not supported. [BiopaxReference:dd7] Publication type is not supported. [-:-] Miriam data (PUBMED: 16778732) for idfafd6241 already exists. Ignoring... [-:-] Miriam data (PUBMED: 16778732) for id5b0c861e already exists. Ignoring... [BiopaxReference:dd7] Publication type is not supported.